Data on one enzyme class from the literature (BRENDA) (part 4 of 17)
Function in Homo sapiens: physiological function (compared with negative littermates, liver-specific FBPase transgenic mice have 50% less adiposity and eat 15% less food but do not have altered energy expenditure. The reduced food consumption is associated with increased circulating leptin and cholecystokinin, elevated fatty acid oxidation, and 3-beta-hydroxybutyrate ketone levels, and reduced appetite-stimulating neuropeptides, neuropeptide Y and Agouti-related peptide) [Visinoni 2012]; physiological function (the quaternary structure of isoform FBP2 plays a crucial role in the binding binds to mitochondria where it interacts with proteins involved in regulation of energy homeostasis interaction. The AMP-driven transition of the FBP2 subunit arrangement from active to inactive precludes its association with the mitochondria. Truncation of the evolutionarily conserved N-terminal residues of FBP2 results in a loss of its mitochondria-protective functions) [Pirog 2014]; drug target (potential drug target for type 2 diabetes) [Ruf 2016]; physiological function (fructose 1,6-bisphosphatase (FBPase) is a major control point in gluconeogenesis, catalyzing the hydrolysis of fructose 1,6-bisphosphate to fructose 6-phosphate and phosphate. This step in gluconeogenesis is synergistically downregulated by fructose 2,6-bisphosphate and AMP, which bind to the active site and an allosteric site of FBPase, respectively) [Ruf 2016]; physiological function (key regulator of gluconeogenesis) [Ruf 2016]; metabolism (fructose-1,6-bisphosphatase (FBPase) catalyzes the hydrolysis of fructose 1,6-bisphosphate to fructose 6-phosphate and inorganic phosphate and is a key enzyme of gluconeogenesis and glyconeogenesis) [Barciszewski 2016]; the transition from the inactive, AMP-associated T state towards the active R state involves a reversible refolding of a key helix that is part of the allosteric centre of muscle FBPase [Barciszewski 2016]; physiological function (the physiological role of muscle FBPase goes beyond its enzymatic function, as this isozyme is localized inside cell nuclei and is shown to interact with mitochondria, where it is involved in regulation of the cell cycle. The behaviour of the muscle isozyme differs greatly from the liver isozyme) [Barciszewski 2016]; malfunction (genetic silencing of enzyme fructose-1,6-bisphosphatase (FBP1) reduces aerobic glycolysis and the malignant potential of breast cancer cells. FBP1 down-regulation enhances the activity of Wnt/b-Catenin pathway and increases the level of its downstream targets, including c-Myc and MMP7) [Li 2016]
Function in Homo sapiens: metabolism (the enzyme (FBP1) is rate-limiting in gluconeogenes. Its downregulation enhances the activity of Wnt/beta-catenin pathway and increases the level of its downstream targets, including c-Myc and MMP7. Elevated fructose-1,6-bisphosphatase is a critical modulator in breast cancer progression by altering glucose metabolism and the activity of Wnt/beta-Catenin pathway. The enzyme is a tumor suppressor that is frequently down-regulated in cancers, especially breast cancer. Lower FBP1 expression is associated with poor clinical outcome. Up-regulated FBP1 predicts a good prognosis in breast cancer) [Li 2016]; physiological function (fructose-1,6-bisphosphatase (FBP1), the rate-limiting enzyme in gluconeogenesis, is a tumor suppressor, especially of breast cancer. The enzyme is commonly upregulated in tumor tissues compared with non-tumor tissues regardless of histological type, and lower FBP1 expression is associated with poor clinical outcome. Genetic silencing of FBP1 reduces aerobic glycolysis and the malignant potential of breast cancer cells. Elevated FBP1 is a critical modulator in breast cancer progression by altering glucose metabolism and the activity of Wnt/ beta-catenin pathway. Mechanism by which FBP1 inhibits tumor progression in breast cancer, overview. The inhibitory effect of FBP1 in glycolysis might be mediated by downregulation of c-Myc) [Li 2016]; malfunction (two significant mutations in the coding region of the FBPase gene in patients with hypoglycemia link the AMP-binding site to the active site of the enzyme. Individuals with FBPase deficiency exhibit hypoglycemia and metabolic acidosis due to impaired gluconeogenesis. In rare cases, hypoglycemia, an autosomal recessive disorder characterized by insufficient blood glucose levels, is genetically linked to FBPase deficiency in clinical studies. The M177 and Y164 interfacial residues are positioned between the AMP-binding site and active sites and are mutated in humans with hypoglycemia) [Topaz 2019a]; metabolism (enzyme FBPase is a key rate-controlling enzyme in the gluconeogenic pathway) [Topaz 2019a]; sequence comparisons of human and porcine FBPase 1, overview. The M177 and Y164 interfacial residues are positioned between the AMP-binding site and active sites [Topaz 2019a]; physiological function (enzyme FBPase is a key rate-controlling enzyme in the gluconeogenic pathway. FBPase activity is regulated synergistically by the allosteric inhibitors AMP and fructose-2,6-bisphosphate. FBPase functions in the degradation of fructose-1,6-bisphosphate, which hydrolyzes to fructose-6-phosphate and phosphate) [Topaz 2019a]
Function in Homo sapiens: physiological function (key enzyme in hepatic gluconeogenesis pathway) [Bie 2015]; metabolism (regulatory enzyme in the gluconeogenesis pathway) [Han 2016]; the FBP active site works by stabilizing the FBPase, and the allosteric site impairs the activity of FBPase through its binding of a nonsubstrate molecule. Competitive inhibition of AMP, fructose 1,6-bisphosphate, or fructose 6-phosphate binding to FBPase with fluorescent AMP analogue, 2',3'-O-(2,4,6-trinitrophenyl)adenosine 5'-monophosphate (TNP-AMP)-binding FBPase [Han 2016]
Expression in Homo sapiens: up-regulated (the enzyme is up-regulated in tumor tissues compared with non-tumor tissues regardless of histological type) [Li 2016]
Localisation in Homo sapiens: pneumocytes II, not: pneumocytes I [Gizak 2001]; cytosol [Cazalis 2004]; cytoplasm [Sybirna 2006]; nucleus [Sybirna 2006]; nucleus (integrity of the 203KKKGK207 motif is crucial to nuclear targeting. Even a single amino-acid change within this sequence results in significant decrease of nuclear accumulation of the enzyme) [Gizak 2009]
Source tissue in Homo sapiens: kidney [Dzugaj 1980, Topaz 2019a]; liver [Skalecki 1999, Iversen 1997, Skalecki 1995, Adams 1990, Koekemoer 1994, Zhang 2000, Rakus 2000, Rakus 2005a, Lamont 2006, Gizak 2008, Bigl 2008, Hebeisen 2011, Dang 2010, Dang 2011, Bie 2014, Visinoni 2012, Ruf 2016, Topaz 2019a, Bie 2015, Han 2016]; lung [Skalecki 1999, Gizak 2001]; muscle [Skalecki 1995, Adams 1990, Koekemoer 1994, Zhu 2001, Zhang 2000, Rakus 2005a, Gizak 2008, Bigl 2008, Gizak 2009, Shi 2013, Rakus 2013, Barciszewski 2016]; adipose tissue [Koekemoer 1994]; lymphocyte [Koekemoer 1994]; skeletal muscle (the muscle enzyme is located on both sides of the Z line, in the isotropic regions of myocytes, the muscle enzyme binds strongly to alpha-actinin, a major structural protein of the Z line) [Gizak 2003]; monocyte (peripheral blood monocyte) [Muindi 2006]; monocyte (peripheral blood monocyte. baseline activity of fructose 1,6-bisphosphatase in cancer patients is 1.0 nmol/min/mg protein, and 4.4 nmol/min/mg for healthy volunteers) [Muindi 2006]; Langerhans cell (high expression of enzyme, especially in beta-cell) [Yanez 2005]; pancreas (canaliculus and acinar cell) [Yanez 2005]; leukocyte (the amount of polymorphonuclear and mononuclear cells with positive FBPase immunocytochemical reaction is 57% and 68%, respectively in patients with type 1 diabetes mellitus, and 38% and 42%, respectively in healthy donors) [Sybirna 2006]; skeletal muscle (fibre) [Gizak 2008]; astrocytoma cell line (cell line 1321N1) [Bigl 2008]; breast [Bigl 2008]; breast cancer cell [Bigl 2008]; CAL-51 cell [Bigl 2008]; HeLa cell [Bigl 2008]; Hep-G2 cell [Bigl 2008]; MDA-MB-468 cell [Bigl 2008]; in tumor cell lines, demethylation with 5-aza-deoxycytidine activates the expression of both L- and M-fructose 1,6-bisphosphatase. Additional inhibition of histone deacetylase with trichostatin A further increases FBPase mRNA concentrations [Bigl 2008]; when non-malignant and malignant tissue samples from the same patient are compared a correlation between an increase of FBPase promoter methylation and a decrease of FBPase mRNA levels is observed [Bigl 2008]; SH-SY5Y cell [Bigl 2008]; the muscle FBPase FBP2 is also present in cells that predominantly express the liver isozyme FBP1, e.g. in the liver itself [Barciszewski 2016]; muscle (muscle isozyme FBP2) [Barciszewski 2016]; breast (FBP1 is commonly upregulated in tumor tissues compared with non-tumor tissues regardless of histological type. Enzyme expression profiles of breast cancer cells reveals that cells exhibiting high expression of FBP1 have a lower activity of Wnt/beta-catenin pathway) [Li 2016]
Source tissue in Homo sapiens: breast cancer cell (FBP1 is commonly upregulated in tumor tissues compared with non-tumor tissues regardless of histological type) [Li 2016]; BT-474 cell [Li 2016]; MCF-7 cell [Li 2016]
Variants in Homo sapiens: E20K (liver enzyme, mutation towards the muscle enzyme) [Rakus 2005a]; E20K/M177T/C179Q (liver enzyme, mutation towards the muscle enzyme) [Rakus 2005a]; K20E (muscle enzyme, mutation towards the liver enzyme) [Rakus 2005a]; K20E/T177M/Q179C (muscle enzyme, mutation towards the liver enzyme) [Rakus 2005a]; M177T/C179Q (liver enzyme, mutation towards the muscle enzyme) [Rakus 2005a]; T177M/Q179C (muscle enzyme, mutation towards the liver enzyme) [Rakus 2005a]; fusion of C-terminal half of Beta vulgaris with C-terminal half of Pisum sativum enzyme, or insertion of cysteine-rich light regulatory sequence of Pisum sativum enzyme into corresponding site of Beta vulgaris enzyme. Both mutants show a decrease in pH-optimum, decrease in sensitivity to AMP, increase in sensitivity to substrate fructose 1,6-bisphosphate [Cazalis 2004]; Delta1 (deletion of the first and the first two N-terminal amino acids of FBPase affects neither the kinetic properties of the enzyme nor its association with aldolase) [Gizak 2008]; DELTA10 (deletion of the first 10 amino acids: affinity to aldolase is significantly reduced, cooperativitiy of Mg2+ activation is abolished and results in biphasic inhibition of the enzyme by AMP. Truncation lowers affinity of muscle FBPase to aldolase about 14times, making it resemble the liver isozyme, Km (D-fructose 1,6-bisphosphate) similar to wild-type) [Gizak 2008]; DELTA2 (deletion of the first and the first two N-terminal amino acids of FBPase affects neither the kinetic properties of the enzyme nor its association with aldolase) [Gizak 2008]; DELTA3 (deletion of the first 3 amino acids: kinetic properties similar to wild-type, affinity to aldolase is significantly reduced, Km (D-fructose 1,6-bisphosphate) similar to wild-type) [Gizak 2008]; DELTA4 (deletion of the first 4 amino acids: kinetic properties similar to wild-type, affinity to aldolase is significantly reduced, mutant shows a lower sensitivity to inhibition by AMP and a little weaker activation by Mg2+, Km (D-fructose 1,6-bisphosphate) similar to wild-type) [Gizak 2008]; DELTA5 (deletion of the first 5 amino acids: mutant is significantly weaker inhibited by AMP than wild-tpye, affinity to aldolase is significantly reduced, kcat and activation by Mg2+ are significantly reduced, Km (D-fructose 1,6-bisphosphate) similar to wild-type) [Gizak 2008]; DELTA6 (deletion of the first 6 amino acids: mutant is significantly weaker inhibited by AMP than wild-tpye, affinity to aldolase is significantly reduced, kcat and activation by Mg2+ are significantly reduced, Km (D-fructose 1,6-bisphosphate) similar to wild-type) [Gizak 2008]
Variants in Homo sapiens: DELTA7 (deletion of the first 7 amino acids: mutant is significantly weaker inhibited by AMP than wild-tpye, affinity to aldolase is significantly reduced, kcat and activation by Mg2+ are significantly reduced, Km (D-fructose 1,6-bisphosphate) similar to wild-type) [Gizak 2008]; DELTA8 (deletion of the first 8 amino acids: mutant is significantly weaker inhibited by AMP than wild-tpye, affinity to aldolase is significantly reduced, kcat significantly reduced, Km (D-fructose 1,6-bisphosphate) similar to wild-type) [Gizak 2008]; deletion of the first and the first two N-terminal amino acids of FBPase affects neither the kinetic properties of the enzyme not its association with aldolase. The kinetic properties of the mutant with deletion of the first three N-terminal amino acids are entirely the same as these of the wild-type muscle enzyme, its affinity to aldolase is significanltly reduced. The same affinity reduction is observed for the FPase construct lacking the first four N-terminal residues. This protein shows a slight perturbation of its kinetics, a lower sensitivity to inhibition by AMP and a little weaker activation by Mg2+ [Gizak 2008]; to determine the role of upregulated liver FBPase in glucose homeostasis human liver FBPase transgenic mice under the control of the transthyretin promoter are generated, expressing the transgene specifically in liver. Hemizygous transgenic mice have an approximately 3fold increase in total liver FBPase mRNA with concomitant increases in FBPase protein and enzyme activity levels. After high-fat feeding, hemizygous transgenics are glucose intolerant compared to wild-type. Homozygous chow-fed transgenic mice show a 5.5fold increase in liver FBPase levels and are glucose intolerant with a significantly higher rate of endogenous glucose production [Visinoni 2008]; transgenic mouse lines overexpressing huFBPase gene specifically in pancreatic islet beta-cells are generated to determine whether a specific increase in islet beta-cell FBPase can result in reduced glucose-mediated insulin secretion. FBPase transgenic mice show reduced insulin secretion in response to an intravenous glucose bolus. Pancreatic beta-cell lines (MIN6) stably overexpressing huFBPase show a decreased cell proliferation rate and significantly depressed glucose-induced insulin secretion. These defects are associated with a decrease in the rate of glucose utilization, resulting in reduced cellular ATP levels [Kebede 2008]; K203E (mutation results in a noticeable drop in the amount of cells having nuclear FBPase) [Gizak 2009]
Variants in Homo sapiens: K204E (mutation results in a noticeable drop in the amount of cells having nuclear FBPase) [Gizak 2009]; K205E (mutation results in a noticeable drop in the amount of cells having nuclear FBPase) [Gizak 2009]; K207E (mutation results in a noticeable drop in the amount of cells having nuclear FBPase) [Gizak 2009]; deletion of first 7 N-terminal amino acids of isoform FBP2 markedly impairs colocalization of the enzyme with mitochondria in the presence of GSK3 inhibitor. Deletion of the next 3 residues further enhanced this effect [Pirog 2014]; Q32R (conentration of AMP required for 50% inhibition of the Q32R mutant is increased 19fold, and the cooperativity of both AMP and Mg2+ is abolished or decreased. The mutation affects the conformations of both N-terminal residues and the dynamic loop 5272) [Shi 2013]; genetic silencing of fructose-1,6-bisphosphatase (FBP1), FBP1 downregulation enhances the activity of Wnt/beta-catenin pathway and increases the level of its downstream targets, including c-Myc and MMP7 [Li 2016]; K274L (site-directed mutagenesis, active site mutant. The residue K274 is very important for AMP analogue TNP-AMP to bind to the active site of FBPase) [Han 2016]; K274L (equivalent activity to the wild-type enzyme. Wild-type and mutant FBPases behaved identically throughout expression and purification. When the residue K274 is mutated to L274, 2',3'-O-(2,4,6-trinitrophenyl)adenosine 5'-monophosphate can not bind to the active site, but can bind to the allosteric site) [Han 2016]
Subunits in Homo sapiens: tetramer (4 * 36000, SDS-PAGE) [Dzugaj 1980]; homotetramer (4 * 37000, FBPase is a homotetramer of 222 (D2) symmetry with a major and a minor dimer interface. The dimers connected via the minor interface can rotate with respect to each other, leading to the inactive T-state and active R-state conformations of FBPase. The subunits are labelled C1-C4 and form two functional dimers: C1/C2 and C3/C4. The active site of the C1 subunit is near the C1/C2 interface, while its AMP binding site is near the C1/C4 interface. The C1/C2 and C3/C4 dimers can rotate with respect to each other. Three-dimensional structure analysis, detailed overview. The apoenzyme adopts the active R state) [Ruf 2016]; homotetramer (of 222 symmetry with a major and a minor dimer interface. The dimers connected via the minor interface can rotate with respect to each other, leading to the inactive T-state and active R-state conformations) [Ruf 2016]; three-dimensional structure analysis of muscle FBPase in its active R state, in the R configuration of muscle FBPase, the C1 subunit has rotated towards the viewer relative to the stationary C3-C4 lower dimer, the three stages of refolding of the N-terminal region of muscle FBPase during the T-to-R transition, overview [Barciszewski 2016]; homotetramer [Topaz 2019a]; structure comparisons of human and porcine enzymes, overview. The FBPase pig kidney tetramer overlay of human and pig kidney (PDB IDs 1FTA and 1KZ8, respectively) show nearly identical orientation and conformation in the active site, AMP allosteric binding site, and inhibitor (4-[3-(6,7-diethoxy-quinazolin-4-ylamino)-phenyl]-thiazol-2-yl)-methanol allosteric binding site architecture [Topaz 2019a]
Molecular weight in Homo sapiens: 36000 Da (4 * 36000, SDS-PAGE) [Dzugaj 1980]; 144000 Da (gel filtration) [Dzugaj 1980]
pH optimum in Homo sapiens: 7.5 [Dzugaj 1980, Koekemoer 1994]; 8 (mutant carrying insertion of cysteine-rich light regulatory sequence of Pisum sativum enzyme into corresponding site of Beta vulgaris enzyme) [Cazalis 2004]; 8.5 (chimeric enzyme of C-terminal half of Beta vulgaris with C-terminal half of Pisum sativum) [Cazalis 2004]; 9 (wild-type enzyme) [Cazalis 2004]; 7.5 (assay at) [Gizak 2008, Topaz 2019a, Bie 2015]
Temperature optimum in Homo sapiens: 37 °C (assay at) [Gizak 2008, Topaz 2019a, Bie 2015]
Thermal stability in Homo sapiens: 70 °C (half-life of neutral isoenzyme: 710 s, half-life of alkaline isoenzyme: 764 s) [Adams 1990]; AMP binding results in improved thermal stability of muscle FBPase [Barciszewski 2016]
Crystal structure in Homo sapiens: enzyme in complex with AMP, formycine monophosphate and 5-amino-4-carboxamido-1beta-D-5-phosphate-ribofuranosyl-1H-imidazole [Iversen 1997]; crystallization inpresence of 2-propanol, polyethylene glycol and MgCl2 at pH 7.5 [Zhu 2001]; three-dimensional structure of the human FBPase-2-amino-5-isobutyl-4-[2-(5-phosphono)furanyl]thiazole inhibitor complex is solved at 2.0 A resolution, hanging drop method [Dang 2007]; wild-type AMP-bound and product-bound complexes and mutant Q32R, to 1.6 A, 2.2 A, and 2.7 A resolution, respectively. The higher sensitivity of the muscle isozyme towards AMP originates from an additional water-mediated, H-bonded network established between AMP and the binding pocket. The tetrameric assembly of the structures deviates from the canonical R- or T-states, representing novel tetrameric assemblies [Shi 2013]; crystals are obtained in a micro-batch setup by mixing 0.5 ml volumes of 22.5 mg/ml enzyme in 10 mM potassium/sodium phosphate pH 7.4, 2 mM MnCl2, 5 mM MgCl2, 2 mM ZnCl2, 0.5 mM fructose-2,6-bisphosphate with reservoir solution consisting of 0.1 M Tris-HCl pH 8.5, 2 M ammonium sulfate. Crystal structure of human liver enzyme in the R-state conformation is presented, determined at a resolution of 2.2 A [Ruf 2016]; purified liver FBPase in the R-state conformation, micro-batch method, mixing of 500 nl of 22.5 mg/ml protein in 10 mM potassium/sodium phosphate, pH 7.4, 2 mM MnCl2, 5 mM MgCl2, 2 mM ZnCl2, and 0.5 mM fructose 2,6-bisphosphate, with 500 nl of reservoir solution containing 0.1 M Tris-HCl, pH 8.5, and 2 M ammonium sulfate, X-ray diffraction structure determination and analysis at 2.2 A resolution. Self-Patterson function analysis and various intensity statistics revealed the presence of pseudo-translation and the absence of twinning [Ruf 2016]; hanging-drop vapour-diffusion method at 19°C. The R state of mammalian muscle enzyme (FBPase) is significantly different from the corresponding form of the liver isozyme. T-to-R switch of muscle fructose-1,6-bisphosphatase involves fundamental changes of secondary and quaternary structureMuscle FBPase belongs to the family of proteins containing unstructured, intrinsically disordered elements that adopt a highly ordered structure upon interaction with physiological factors (here after interaction with AMP) [Barciszewski 2016]; purified muscle FBPase in its active R state, hanging drop vapour diffusion method, mixing of 0.0015 ml of 6 mg/ml protein solution with 0.0015 ml of reservoir solution containing 10 mM Tris buffer pH 7.4, 10 mM MgCl2, 2 M NaCl and 10% v/v PEG 6000, 19°C, 3 months, X-ray diffraction structure determination and analysis at 1.67 A resolution, and purified muscle FBPase in its T state without or with bound AMP, hanging drop vapour diffusion method, mixing of 0.0015 ml of 8 mg/ml protein in 25 mM HEPES, pH 7.0, 2 mM MgCl2, and 0.6 mM AMP, with 0.0015 ml of reservoir solution containing 1.8 M ammonium citrate, 19°C, 3 months, X-ray diffraction structure determination and analysis at 1.84 A and 2.99 A resolution, respectively. Molecular replacement [Barciszewski 2016]
Cloning in Homo sapiens: expression of human fructose-1,6-bisphosphatase in the liver of transgenic mice results in increased glycerol gluconeogenesis [Lamont 2006]; expressed in Escherichia coli [Gizak 2008, Gizak 2009]; expression in BL21 Rosetta cell [Bie 2014]; expression in HL-1 cardiomyocyte [Pirog 2014]; expression in Escherichia coli [Ruf 2016, Bie 2015]; gene FBP1, recombinant expression in Escherichia coli strain BL21(DE3) [Ruf 2016]; gene FBP1, quantitative real-time PCR enzyme expression analysis [Li 2016]; gene FBP1, sequence comparisons of human and porcine kidney enzymes, recombinant overexpression of C-terminally His6-tagged human kidney FBPase in Escherichia coli strain BL21(DE3), subcloning in Escherichia coli strain XL-1 Blue supercompetent cells [Topaz 2019a]; gene FBP1, recombinant expression of C-terminally His6-tagged enzyme in Escherichia coli strain BL21(DE3) Rosetta [Bie 2015]; expression in Escherichia coli BL21 (DE3) [Han 2016]
Purification in Homo sapiens: recombinant FBPase 1 from Escherichia coli strain BL21(DE3) by anion and cation exchange chromatography, gel filtration, and dialysis [Ruf 2016]; recombinant His6-tagged kidney FBPase from Escherichia coli strain BL21(DE3) by crude cell extract by dialysis and nickel affinity chromatography, cleavage of the His-tag causing low solubility of the human enzyme [Topaz 2019a]; recombinant C-terminally His6-tagged enzyme from Escherichia coli strain BL21(DE3) Rosetta by metal chelating affinity chromatography [Bie 2015]
Application in Homo sapiens: medicine (all calcitriol doses increase cancer patient peripheral blood monocyte enzyme activity to normal levels and decrease cytidine deaminase activity to undetectable levels within 48 h, with no significant change in 24-hydrolase activity. Enzyme activity changes are not associated with hypercalcemia) [Muindi 2006]; medicine (calcitriol treatment-induced increase in FBPase activity in patient peripheral blood monocytes of cancer patients are potential early and sensitive non-hypercalcemia pharmacodynamic measures of calcitriol effects) [Muindi 2006]; medicine (fructose-1,6-bisphosphatase inhibitors for the treatment of type 2 diabetes) [van Poelje 2007]; medicine (AMP site of FBPase may represent a potential drug target for reducing the excessive glucose produced by the gluconeogenesis pathway in patients with type 2 diabetes) [Erion 2007]; medicine (FBPase regulates endogenous glucose production and whole body glucose homeostasis in a liver-specific transgenic model. Transgenic mouse can serve as a model for testing human FBPase inhibitor compounds with the potential to treat patients with type 2 diabetes) [Visinoni 2008]; molecular biology (promoter methylation is involved in the regulation of expression of both FBPase isoenzymes in normal human tissues as well as in cancer) [Bigl 2008]; medicine (FBP-1 activity in urine as an indicator of damage to renal proximal tubules in children with idiopathic nephrotic syndrome (INS) is investigated. The overload of proximal renal tubules by proteins in children with idiopathic nephrotic syndrome releases FBP-1 into urine. FBP-1 activity in urine may therefore be considered as a marker of damage to the proximal renal tubules in children with idiopathic nephrotic syndrome) [Kepka 2008]; medicine (upregulation of FBPase in pancreatic islet beta-cells, as occurs in states of lipid oversupply and type 2 diabetes, contributes to insulin secretory dysfunction) [Kebede 2008]; drug development (the enzyme is a target for drug development in treatment of type 2 diabetes mellitus) [Dang 2011]; medicine (use of enzyme inhibitors in treatment of type 2 diabetes mellitus) [Dang 2011]; medicine (compared with negative littermates, liver-specific FBPase transgenic mice have 50% less adiposity and eat 15% less food but do not have altered energy expenditure. The reduced food consumption is associated with increased circulating leptin and cholecystokinin, elevated fatty acid oxidation, and 3-beta-hydroxybutyrate ketone levels, and reduced appetite-stimulating neuropeptides, neuropeptide Y and Agouti-related peptide) [Visinoni 2012]
Application in Homo sapiens: medicine (fructose-1,6-bisphosphatase isoform FBP1 is uniformly depleted in over six hundred clear cell renal cell carcinoma tumors examined. FBP1 antagonizes glycolytic flux in renal tubular epithelial cells, the presumptive clear cell renal cell carcinoma cell of origin, thereby inhibiting a potential Warburg effect. In addition, in von Hippel-Lindau protein-deficient clear cell renal cell carcinoma cells, FBP1 restrains cell proliferation, glycolysis and the pentose phosphate pathway in a catalytic activity-independent manner, by inhibiting nuclear hypoxia-inducible factor function via direct interaction with the hypoxia-inducible factor inhibitory domain) [Li 2014]; diagnostics (upregulated FBP1 predicts a good prognosis in breast cancer, while downregulated FBP1 expression is associated with poor clinical outcome) [Li 2016]

Enzyme: EC 3.1.3.11: fructose-bisphosphatase.

References:
[Dzugaj 1980] Dzugaj, A.; Kochman, M. Purification of human liver fructose-1,6-bisphosphatase (1980), Biochim. Biophys. Acta, 614, 407-412.
[Skalecki 1999] Skalecki, K.; Rakus, D.; Wisniewski, J.R.; Kolodziej, J.; Dzugaj, A. cDNA sequence and kinetic properties of human lung fructose(1,6)bisphosphatase (1999), Arch. Biochem. Biophys., 365, 1-9.
[Iversen 1997] Iversen, L.F.; Brzozowski, M.; Hastrup, S.; Hubbard, R.; Kastrup, J.S.; Larsen, I.K.; Naerum, L.; Norskov-Lauridsen, L.; Rasmussen, P.B.; Thim, L.; Wiberg, F.C.; Lundgren, K. Characterization of the allosteric binding pocket of human liver fructose-1,6-bisphosphatase by protein crystallography and inhibitor activity studies (1997), Protein Sci., 6, 971-982.
[Skalecki 1995] Skalecki, K.; Mularczyk, W.; Dzugaj, A. Kinetic properties of D-fructose-1,6-bisphosphate 1-phosphohydrolase isolated from human muscle (1995), Biochem. J., 310, 1029-1035.
[Adams 1990] Adams, A.; Redden, C.; Menahem, S. Characterization of human fructose 1,6-bisphosphatase in control and deficient tissues (1990), J. Inherit. Metab. Dis., 13, 829-848.
[Koekemoer 1994] Koekemoer, T.C.; Stanton, L.A.; Oelofsen, W. Kinetic properties of ovine adipose tissue fructose-1,6-bisphosphatase (1994), Comp. Biochem. Physiol. B, 109, 443-450.
[Zhu 2001] Zhu, D.W.; Xu, G.J.; Rehse, P.H.; Shi, R.; Zhao, F.K.; Lin, S.X. Crystallization and preliminary crystallographic data of fructose-1,6-bisphosphatase from human muscle (2001), Acta Crystallogr. Sect. D, 57, 847-849.
[Zhang 2000] Zhang, F.W.; Zhao, F.K.; Xu, G.J. Molecular cloning, expression and purification of muscle fructose-1,6-bisphosphatase from Zaocys dhumnades: the role of the N-terminal sequence in AMP activation at alkaline pH (2000), Biol. Chem., 381, 561-566.
[Rakus 2000] Rakus, D.; Skalecki, K.; Dzugaj, A. Kinetic properties of pig (Sus scrofa domestica) and bovine (Bos taurus) D-fructose-1,6-bisphosphate 1-phosphohydrolase (F1,6BPase): liver-like isozymes in mammalian lung tissue (2000), Comp. Biochem. Physiol. B, 127, 123-134.
[Gizak 2001] Gizak, A.; Rakus, D.; Kolodziej, J.; Zabel, M.; Ogorzalek, A.; Dzugaj, A. Human lung fructose-1,6-bisphosphatase is localized in pneumocytes II (2001), Histol. Histopathol., 16, 53-55.
[Gizak 2003] Gizak, A.; Rakus, D.; Dzugaj, A. Immunohistochemical localization of human fructose-1,6-bisphosphatase in subcellular structures of myocytes (2003), Histol. Histopathol., 18, 135-142.
[Muindi 2006] Muindi, J.R.; Peng, Y.; Wilson, J.W.; Johnson, C.S.; Branch, R.A.; Trump, D.L. Monocyte fructose 1,6-bisphosphatase and cytidine deaminase enzyme activities: potential pharmacodynamic measures of calcitriol effects in cancer patients (2006), Cancer Chemother. Pharmacol., 59, 97-104.
[Rakus 2005a] Rakus, D.; Maciaszczyk, E.; Wawrzycka, D.; Ulaszewski, S.; Eschrich, K.; Dzugaj, A. The origin of the high sensitivity of muscle fructose 1,6-bisphosphatase towards AMP (2005), FEBS Lett., 579, 5577-5581.
[Yanez 2005] Yanez, A.J.; Bertinat, R.; Spichiger, C.; Carcamo, J.G.; de Los Angeles Garcia, M.; Concha, II; Nualart, F.; Slebe, J.C. Novel expression of liver FBPase in Langerhans islets of human and rat pancreas (2005), J. Cell. Physiol., 205, 19-24.
[Cazalis 2004] Cazalis, R.; Chueca, A.; Sahrawy, M.; Lopez-Gorge, J. Construction of chimeric cytosolic fructose-1,6-bisphosphatases by insertion of a chloroplastic redox regulatory cluster (2004), J. Physiol. Biochem., 60, 7-22.
[Sybirna 2006] Sybirna, N.; Dziewulska-Szwajkowska, D.; Barska, M.; Dzugaj, A. Mononuclear and polymorphonuclear leukocytes show increased fructose-1,6-bisphosphatase activity in patients with type 1 diabetes mellitus (2006), Cell Biol. Int., 30, 624-630.
[van Poelje 2007] van Poelje, P.D.; Dang, Q.; Erion, M.D. Discovery of fructose-1,6-bisphosphatase inhibitors for the treatment of type 2 diabetes (2007), Curr. Opin. Drug Discov. Devel., 10, 430-437.
[Lamont 2006] Lamont, B.J.; Visinoni, S.; Fam, B.C.; Kebede, M.; Weinrich, B.; Papapostolou, S.; Massinet, H.; Proietto, J.; Favaloro, J.; Andrikopoulos, S. Expression of human fructose-1,6-bisphosphatase in the liver of transgenic mice results in increased glycerol gluconeogenesis (2006), Endocrinology, 147, 2764-2772.
[Erion 2007] Erion, M.D.; Dang, Q.; Reddy, M.R.; Kasibhatla, S.R.; Huang, J.; Lipscomb, W.N.; van Poelje, P.D. Structure-guided design of AMP mimics that inhibit fructose-1,6-bisphosphatase with high affinity and specificity (2007), J. Am. Chem. Soc., 129, 15480-15490.
[Dang 2007] Dang, Q.; Kasibhatla, S.R.; Reddy, K.R.; Jiang, T.; Reddy, M.R.; Potter, S.C.; Fujitaki, J.M.; van Poelje, P.D.; Huang, J.; Lipscomb, W.N.; Erion, M.D. Discovery of potent and specific fructose-1,6-bisphosphatase inhibitors and a series of orally-bioavailable phosphoramidase-sensitive prodrugs for the treatment of type 2 diabetes (2007), J. Am. Chem. Soc., 129, 15491-15502.
[Gizak 2008] Gizak, A.; Maciaszczyk, E.; Dzugaj, A.; Eschrich, K.; Rakus, D. Evolutionary conserved N-terminal region of human muscle fructose 1,6-bisphosphatase regulates its activity and the interaction with aldolase (2008), Proteins, 72, 209-216.
[Visinoni 2008] Visinoni, S.; Fam, B.C.; Blair, A.; Rantzau, C.; Lamont, B.J.; Bouwman, R.; Watt, M.J.; Proietto, J.; Favaloro, J.M.; Andrikopoulos, S. Increased glucose production in mice overexpressing human fructose-1,6-bisphosphatase in the liver (2008), Am. J. Physiol. Endocrinol. Metab., 295, E1132-E1141.
[Bigl 2008] Bigl, M.; Jandrig, B.; Horn, L.C.; Eschrich, K. Aberrant methylation of human L- and M-fructose 1,6-bisphosphatase genes in cancer (2008), Biochem. Biophys. Res. Commun., 377, 720-724.
[Kepka 2008] Kepka, A.; Dariusz Szajda, S.; Stypu?kowska, A.; Waszkiewicz, N.; Jankowska, A.; Chojnowska, S.; Zwierz, K. Urinary fructose-1,6-bisphosphatase activity as a marker of the damage to the renal proximal tubules in children with idiopathic nephrotic syndrome (2008), Clin. Chem. Lab. Med., 46, 831-835.
[Kebede 2008] Kebede, M.; Favaloro, J.; Gunton, J.E.; Laybutt, D.R.; Shaw, M.; Wong, N.; Fam, B.C.; Aston-Mourney, K.; Rantzau, C.; Zulli, A.; Proietto, J.; Andrikopoulos, S. Fructose-1,6-bisphosphatase overexpression in pancreatic beta-cells results in reduced insulin secretion: a new mechanism for fat-induced impairment of beta-cell function (2008), Diabetes, 57, 1887-1895.
[Gizak 2009] Gizak, A.; Maciaszczyk-Dziubinska, E.; Jurowicz, M.; Rakus, D. Muscle FBPase is targeted to nucleus by its 203KKKGK207 sequence (2009), Proteins, 77, 262-267.
[Hebeisen 2011] Hebeisen, P.; Haap, W.; Kuhn, B.; Mohr, P.; Wessel, H.P.; Zutter, U.; Kirchner, S.; Ruf, A.; Benz, J.; Joseph, C.; Alvarez-Sanchez, R.; Gubler, M.; Schott, B.; Benardeau, A.; Tozzo, E.; Kitas, E. Orally active aminopyridines as inhibitors of tetrameric fructose-1,6-bisphosphatase (2011), Bioorg. Med. Chem. Lett., 21, 3237-3242.
[Dang 2010] Dang, Q.; Kasibhatla, S.R.; Xiao, W.; Liu, Y.; Dare, J.; Taplin, F.; Reddy, K.R.; Scarlato, G.R.; Gibson, T.; van Poelje, P.D.; Potter, S.C.; Erion, M.D. Fructose-1,6-bisphosphatase Inhibitors. 2. Design, synthesis, and structure-activity relationship of a series of phosphonic acid containing benzimidazoles that function as 5-adenosinemonophosphate (AMP) mimics (2010), J. Med. Chem., 53, 441-451.
[Dang 2011] Dang, Q.; Liu, Y.; Cashion, D.K.; Kasibhatla, S.R.; Jiang, T.; Taplin, F.; Jacintho, J.D.; Li, H.; Sun, Z.; Fan, Y.; Dare, J.; Tian, F.; Li, W.; Gibson, T.; Lemus, R.; van Poelje, P.D.; Potter, S.C.; Erion, M.D. Discovery of a series of phosphonic Acid-containing thiazoles and orally bioavailable diamide prodrugs that lower glucose in diabetic animals through inhibition of fructose-1,6-bisphosphatase (2011), J. Med. Chem., 54, 153-165.
[Bie 2014] Bie, J.; Liu, S.; Zhou, J.; Xu, B.; Shen, Z. Design, synthesis and biological evaluation of 7-nitro-1H-indole-2-carboxylic acid derivatives as allosteric inhibitors of fructose-1,6-bisphosphatase (2014), Bioorg. Med. Chem., 22, 1850-1862.
[Visinoni 2012] Visinoni, S.; Khalid, N.F.; Joannides, C.N.; Shulkes, A.; Yim, M.; Whitehead, J.; Tiganis, T.; Lamont, B.J.; Favaloro, J.M.; Proietto, J.; Andrikopoulos, S.; Fam, B.C. The role of liver fructose-1,6-bisphosphatase in regulating appetite and adiposity (2012), Diabetes, 61, 1122-1132.
[Pirog 2014] Pirog, M.; Gizak, A.; Rakus, D. Changes in quaternary structure of muscle fructose-1,6-bisphosphatase regulate affinity of the enzyme to mitochondria (2014), Int. J. Biochem. Cell Biol., 48, 55-59.
[Li 2014] Li, B.; Qiu, B.; Lee, D.S.; Walton, Z.E.; Ochocki, J.D.; Mathew, L.K.; Mancuso, A.; Gade, T.P.; Keith, B.; Nissim, I.; Simon, M.C. Fructose-1,6-bisphosphatase opposes renal carcinoma progression (2014), Nature, 513, 251-255.
[Shi 2013] Shi, R.; Chen, Z.Y.; Zhu, D.W.; Li, C.; Shan, Y.; Xu, G.; Lin, S.X. Crystal structures of human muscle fructose-1,6-bisphosphatase: novel quaternary states, enhanced AMP affinity, and allosteric signal transmission pathway (2013), PLoS ONE, 8, e71242.
[Rakus 2013] Rakus, D.; Gizak, A.; Kasprzak, A.A.; Zarzycki, M.; Maciaszczyk-Dziubinska, E.; Dzugaj, A. The mechanism of calcium-induced inhibition of muscle fructose 1,6-bisphosphatase and destabilization of glyconeogenic complex (2013), PLoS ONE, 8, e76669.
[Ruf 2016] Ruf, A.; Tetaz, T.; Schott, B.; Joseph, C.; Rudolph, M. Quadruple space-group ambiguity owing to rotational and translational noncrystallographic symmetry in human liver fructose-1,6-bisphosphatase (2016), Acta Crystallogr. Sect. D, 72, 1212-1224 .
[Barciszewski 2016] Barciszewski, J.; Wisniewski, J.; Kolodziejczyk, R.; Jaskolski, M.; Rakus, D.; Dzugaj, A. T-to-R switch of muscle fructose-1,6-bisphosphatase involves fundamental changes of secondary and quaternary structure (2016), Acta Crystallogr. Sect. D, 72, 536-550 .
[Li 2016] Li, K.; Ying, M.; Feng, D.; Du, J.; Chen, S.; Dan, B.; Wang, C.; Wang, Y. Fructose-1,6-bisphosphatase is a novel regulator of Wnt/beta-catenin pathway in breast cancer (2016), Biomed. Pharmacother., 84, 1144-1149 .
[Topaz 2019a] Topaz, G.R.; Epiter-Smith, V.; Robolo, C.; Emad, M.; Ford, V.; Daley, J.; Byron, J.; Stieglitz, K.A. Characterization of recombinant fructose 1,6-bisphosphatase (FBPase) gene mutations evidence of inhibition/activation of FBPase protein by gene mutation (2019), Biosci. Rep., 39, BSR20180960.
[Bie 2015] Bie, J.; Liu, S.; Li, Z.; Mu, Y.; Xu, B.; Shen, Z. Discovery of novel indole derivatives as allosteric inhibitors of fructose-1,6-bisphosphatase (2015), Eur. J. Med. Chem., 90, 394-405 .
[Han 2016] Han, X.; Huang, Y.; Zhang, R.; Xiao, S.; Zhu, S.; Qin, N.; Hong, Z.; Wei, L.; Feng, J.; Ren, Y.; Feng, L.; Wan, J. New insight into the binding modes of TNP-AMP to human liver fructose-1,6-bisphosphatase (2016), Spectrochim. Acta A. Mol. Biomol. Spectrosc., 165, 155-160 .